An enzyme

This enzyme is Deleted entry.
EC 2.1.3.14
Class: Transferases > Transferring one-carbon groups > Carboxy- and carbamoyltransferases

Comment
- Deleted entry: tobramycin carbamoyltransferase. The enzyme has been replaced by EC 6.1.2.2, nebramycin 5' synthase

History
- EC 2.1.3.14 created 2013, deleted 2014
